tryprostatin B + NADPH + O2 + H(+) = demethoxyfumitremorgin C + NADP(+) + 2 H2O
Rhea reaction RHEA:35959

Left side:
- tryprostatin B: CHEBI:72760; formula C21H25N3O2, charge 0; SMILES CC(C)=CCc1[nH]c2ccccc2c1C[C@@H]1NC(=O)[C@@H]2CCCN2C1=O
- NADPH [NADPH(4−)]: CHEBI:57783; formula C21H26N7O17P3, charge -4; SMILES NC(=O)C1=CN([C@@H]2O[C@H](COP(=O)([O-])OP(=O)([O-])OC[C@H]3O[C@@H](n4cnc5c(N)ncnc54)[C@H](OP(=O)([O-])[O-])[C@@H]3O)[C@@H](O)[C@H]2O)C=CC1
- O2 [dioxygen]: CHEBI:15379; formula O2, charge 0; SMILES O=O
- H(+) [hydron]: CHEBI:15378; formula H, charge 1; SMILES [H+]
Right side:
- demethoxyfumitremorgin C: CHEBI:72767; formula C21H23N3O2, charge 0; SMILES CC(C)=C[C@H]1c2[nH]c3ccccc3c2C[C@H]2C(=O)N3CCC[C@H]3C(=O)N21
- NADP(+) [NADP(3−)]: CHEBI:58349; formula C21H25N7O17P3, charge -3; SMILES NC(=O)c1ccc[n+]([C@@H]2O[C@H](COP(=O)([O-])OP(=O)([O-])OC[C@H]3O[C@@H](n4cnc5c(N)ncnc54)[C@H](OP(=O)([O-])[O-])[C@@H]3O)[C@@H](O)[C@H]2O)c1
- 2 x H2O [water]: CHEBI:15377; formula H2O, charge 0; SMILES O
Reaction SMILES (left to right): [H][C@@]12CCCN1C(=O)[C@H](CC1=C(CC=C(C)C)NC3=C1C=CC=C3)NC2=O.NC(=O)C1=CN([C@@H]2O[C@H](COP(=O)([O-])OP(=O)([O-])OC[C@H]3O[C@@H](N4C=NC5=C4N=CN=C5N)[C@H](OP(=O)([O-])[O-])[C@@H]3O)[C@@H](O)[C@H]2O)C=CC1.O=O.[H+]>>[H][C@@]12CCCN1C(=O)[C@]1([H])CC3=C(NC4=C3C=CC=C4)[C@H](C=C(C)C)N1C2=O.NC(=O)C1=CC=C[N+]([C@@H]2O[C@H](COP(=O)([O-])OP(=O)([O-])OC[C@H]3O[C@@H](N4C=NC5=C4N=CN=C5N)[C@H](OP(=O)([O-])[O-])[C@@H]3O)[C@@H](O)[C@H]2O)=C1.[H]O[H].[H]O[H]
Status: approved, chemically balanced.

Literature: PMID:19226505
